Dextrans
Spodoptera littoralis, Comparative Toxicogenomics Database, MeSH D003911

Effects on cell and tissue processes:
- Dextrans inhibits the reaction [alpha-xenorhabdolysin, Xenorhabdus nematophila results in increased positive regulation of cytolysis], in Hemocytes (PMID 12441337)
